Egf (MGI:MGI:95290)
Organism: Mus musculus
Type: Gene Ontology causal activity model

Annotated activities:
- Egf has epidermal growth factor receptor binding [direct assay: PMID 7678348]
- Egf has growth factor activity [sequence orthology: GO_REF:0000008]
- Egf acts causally upstream of or within epidermal growth factor receptor signaling pathway [direct assay: PMID 6315706]
- Egf acts causally upstream of or within mammary gland alveolus development (results in development of mammary gland alveolus) [genetic interaction: PMID 10331984]
- Egf acts causally upstream of or within positive regulation of MAPK cascade [direct assay: PMID 9030684]
- Egf acts causally upstream of or within positive regulation of cell population proliferation [genetic interaction: PMID 15509736, PMID 7641815]
- Egf acts causally upstream of or within regulation of protein transport [sequence orthology: PMID 19723622]
- Egf acts causally upstream of or within positive regulation of protein tyrosine kinase activity [direct assay: PMID 7678348]
- Egf acts causally upstream of or within branching morphogenesis of an epithelial tube [direct assay: PMID 15831470]
- Egf acts causally upstream of or within regulation of peptidyl-tyrosine phosphorylation [direct assay: PMID 11940581]
- Egf acts causally upstream of or within peptidyl-tyrosine phosphorylation [direct assay: PMID 14561752]
- Egf acts causally upstream of or within positive regulation of peptidyl-tyrosine phosphorylation (input Egfr) [direct assay: PMID 21186272]
- Egf acts causally upstream of or within positive regulation of cerebellar granule cell precursor proliferation [direct assay: PMID 10027293]
- Egf acts causally upstream of or within positive regulation of peptidyl-tyrosine phosphorylation (input Erbb4) [direct assay: PMID 21186272]
- Egf acts causally upstream of or within positive regulation of peptidyl-tyrosine phosphorylation (input Erbb2) [direct assay: PMID 21186272]
Other statements:
- Egf (located in extracellular region) [direct assay: PMID 7641815]